Organism: Brucella melitensis 16M
Source: RegPrecise 3
Regulator type: Transcription factor
Regulation mode: activator
Size: 18 genes in 5 operons
Method: comparative genomics reconstruction; positions are relative to the first gene's start codon

Regulated operons:
Operon norC-norB-norQ-norD
  Site: CTTTGCCTATTCGCAAAG at -144 (score 4.9)
  norC (BMEII0999): Nitric-oxide reductase subunit C (EC 1.7.99.7)
  norB (BMEII0998): Nitric-oxide reductase subunit B (EC 1.7.99.7)
  norQ (BMEII0997): Nitric oxide reductase activation protein NorQ
  norD (BMEII0996): Nitric oxide reductase activation protein NorD
Operon nirK
  Sites: CTTTGTCTTAACGCAAAC at -187 (score 4.8); CTTGGTCCTATCGCAAAG at -28 (score 4.7)
  nirK (BMEII0988): Copper-containing nitrite reductase (EC 1.7.2.1)
Operon BMEII0965-nnrS
  Site: GTTTGATTTTAATCAAAG at -120 (score 4.1)
  BMEII0965: Pseudoazurin precursor
  nnrS (BMEII0964): NnrS protein involved in response to NO
Operon norE-norF
  Site: CTTTGCCAAAACGCAAAG at -51 (score 5)
  norE (BMEII1001): Nitric oxide reductase activation protein NorE
  norF (BMEII1000): Nitric oxide reductase activation protein NorF
Operon nosR-nosZ1-nosZ2-BMEII0972-BMEII0971-BMEII0970-BMEII0969-BMEII0968-BMEII0967
  Site: CTTTGCGTCATATCAATA at -233 (score 3.9)
  nosR (BMEII0975): Nitrous oxide reductase maturation protein
  nosZ1 (BMEII0974): Nitrous-oxide reductase (EC 1.7.99.6)
  nosZ2 (BMEII0973): Nitrous-oxide reductase (EC 1.7.99.6)
  BMEII0972: Nitrous oxide reductase maturation protein NosD
  BMEII0971: Nitrous oxide reductase maturation protein NosF (ATPase)
  BMEII0970: Nitrous oxide reductase maturation transmembrane protein NosY
  BMEII0969: Nitrous oxide reductase maturation protein, outer-membrane lipoprotein NosL
  BMEII0968: NOSX
  BMEII0967: Nitrous oxide reductase maturation periplasmic protein NosX

Regulon: NnrR regulon
Biological process: Denitrification
Effector: Nitric oxide
Regulator family: CRP
Regulator locus tag: BMEII0966, BMEII0986
Regulog: NnrR - Rhizobiales
